Curated chemical-gene interactions, Comparative Toxicogenomics Database
Organism: Homo sapiens

The compound results in decreased expression of mRNA:
- HEY1 (PMID 21036696)

Interactions in context:
- PSEN1 gene mutant form results in decreased susceptibility to the compound (PMID 17573346)

Compound: N2-((2S)-2-(3,5-difluorophenyl)-2-hydroxyethanoyl)-N1-((7S)-5-methyl-6-oxo-6,7-dihydro-5H-dibenzo(b,d)azepin-7-yl)-L-alaninamide (MeSH C484278)
